# Griseofulvin
KEGG compound C06686

Properties
- Formula: C17H17ClO6
- Exact mass: 352.0714
- Mol weight: 352.76

Classification
- Compounds with biological roles > Antibiotics > Polyketides and nonribosomal peptides > Other polyketides
- Lipids > PK  Polyketides > PK13 Aromatic polyketides > PK1306 Dibenzofurans, griseofulvins, dibenzopyrans and xanthones
- Pesticides > Obsolete pesticides > Fungicides > Antibiotic fungicides

Comment
- Same as: D00209

Cross-references
- CAS: 126-07-8
- PubChem: 8911
- ChEBI: 27779
- LIPIDMAPS: LMPK13060001
- KNApSAcK: C00002398
- J-GLOBAL: J4.418K
